Relations of Homo sapiens PDZD8 in Comparative Toxicogenomics Database, through Pathway Commons
This database curates links between chemicals and genes. Its gene-to-gene pairs are inferred by rule, often only because both genes are linked to the same chemical, so the cited papers may not show a direct effect.

PDZD8 has its expression controlled by INS [PMID 28628672].
PDZD8 has its state changed by AQP7 [PMID 11972053, 32406909]; AQP9 [PMID 11972053, 19341753, 32406909]; AS3MT [PMID 28537708, 32406909]; CTSL [PMID 23968587, 32406909]; GSTO1 [PMID 16930657, 32406909]; PNP [PMID 12928150, 19248796, 32406909]; SLCO1B1 [PMID 16479312, 32406909].
PDZD8 is affected by 17beta-estradiol [PMID 23019147, 31614463, 32622090]; 3-isobutyl-1-methyl-7H-xanthine [PMID 28628672]; 4,4'-sulfonyldiphenol [PMID 28628672]; Aflatoxin B2 alpha [PMID 30157460]; FR900359 [PMID 37730182]; N(alpha)-methyl-L-tryptophan [PMID 31054353]; N-methyl-4-phenylpyridinium [PMID 24810058]; all-trans-retinoic acid [PMID 33167477]; aristolochic acid A [PMID 33212167]; arsenite(3-) [PMID 32406909]; benzo[a]pyrene [PMID 20106945, 21632981, 30157460]; caffeine [PMID 35688186]; copper(II) sulfate [PMID 19549813]; cyclosporin A [PMID 25562108]; dexamethasone [PMID 28628672]; doxorubicin [PMID 29803840]; formaldehyde [PMID 23649840]; indometacin [PMID 28628672]; ivermectin [PMID 32959892]; lead(0) [PMID 28903495]; perfluorooctanoic acid [PMID 26879310]; ribonucleotide; sunitinib [PMID 31533062]; temozolomide [PMID 31758290]; urethane [PMID 28818685].
PDZD8 is affected by valproic acid [PMID 29154799].
PDZD8 is in a complex with G3BP1.